Kinetic measurements of one enzymatic reaction
Escherichia coli: beta-aspartyl-peptidase (EC 3.4.19.5), iaaA (P37595). Source: Isoaspartyl dipeptidase activity of plant-type asparaginases (PMID 11988085).
  - forward direction; recombinant; pH 7.4, 35 °C; Km(beta-L-Aspartyl-L-arginine) 0.00082 M, Vmax/Km(beta-L-Aspartyl-L-arginine) 0.3333 l g^-1 s^-1, Vmax 0.00027 mol s^-1 g^-1
Nostoc sp.: beta-aspartyl-peptidase (EC 3.4.19.5), all3922 (Q8YQB1). Source: Isoaspartyl dipeptidase activity of plant-type asparaginases (PMID 11988085).
  - forward direction; recombinant; pH 7.4, 35 °C; Vmax/Km(beta-L-Aspartyl-L-arginine) 0.35 l g^-1 s^-1, Km(beta-L-Aspartyl-L-arginine) 0.00027 M, Vmax 9.5e-05 mol s^-1 g^-1
Synechocystis sp.: beta-aspartyl-peptidase (EC 3.4.19.5), sll0422 (P74383). Source: Isoaspartyl dipeptidase activity of plant-type asparaginases (PMID 11988085).
  - forward direction; recombinant; pH 7.4, 35 °C; Vmax 0.00035 mol s^-1 g^-1, Km(beta-L-Aspartyl-L-arginine) 0.00032 M, Vmax/Km(beta-L-Aspartyl-L-arginine) 1.1 l g^-1 s^-1

Reaction: H2O + beta-L-Aspartyl-L-arginine <-> L-Aspartate + L-Arginine (SABIO-RK)